compound 8b [PMID: 38522114]
Type: synthetic organic

Targets:
1. NPFF1 receptor [NPFFR1] (antagonist; pKi 6.7; human; PMID 38522114)
2. NPFF2 receptor [NPFFR2] (antagonist; pKi 5.5; human; PMID 38522114)